Curated chemical-gene interactions, Comparative Toxicogenomics Database (part 31 of 50)
Organism: Mus musculus

- Chalcone analog inhibits the reaction [[the compound results in increased phosphorylation of RELA protein] which results in increased acetylation of RELA protein] (PMID 22155221)
- [Cisplatin co-treated with the compound] results in increased expression of RELA protein (PMID 21148032)
- copper protoporphyrin IX inhibits the reaction [the compound affects the localization of RELA protein] (PMID 24003391)
- cordycepin inhibits the reaction [the compound affects the localization of RELA protein] (PMID 16899239, 25342887)
- CRT 0066101 inhibits the reaction [the compound results in increased phosphorylation of RELA protein] (PMID 37182445)
- Cryptoxanthins inhibits the reaction [the compound results in increased phosphorylation of RELA protein] (PMID 26686910)
- cudratricusxanthone A inhibits the reaction [the compound affects the localization of RELA protein] (PMID 31350693)
- Curcumin analog inhibits the reaction [the compound affects the localization of RELA protein] (PMID 36156276)
- cynatratoside-C inhibits the reaction [the compound results in increased phosphorylation of RELA protein] (PMID 29113806)
- daidzein inhibits the reaction [the compound affects the localization of and results in increased activity of RELA protein] (PMID 18274639)
- DCB-SLE1 inhibits the reaction [the compound results in increased activity of RELA protein] (PMID 21677146)
- Dexamethasone inhibits the reaction [the compound results in increased expression of RELA mRNA] (PMID 38901789)
- Dexamethasone inhibits the reaction [the compound results in increased expression of RELA protein] (PMID 26271896)
- Dexamethasone inhibits the reaction [the compound results in increased phosphorylation of and results in increased activity of RELA protein] (PMID 30145653)
- Dexamethasone inhibits the reaction [the compound results in increased phosphorylation of RELA protein] (PMID 32687258, 33140555, 35616142)
- Dexmedetomidine inhibits the reaction [the compound results in increased expression of RELA mRNA] (PMID 38901789)
- Dexmedetomidine inhibits the reaction [the compound results in increased phosphorylation of RELA protein] (PMID 38901789)
- diallyl disulfide inhibits the reaction [[Ethanol co-treated with the compound] results in increased expression of RELA protein modified form] (PMID 35526736)
- diaoxinxuekang inhibits the reaction [the compound results in increased phosphorylation of and affects the localization of RELA protein] (PMID 26571085)
- dimemorfan inhibits the reaction [the compound results in increased phosphorylation of and affects the localization of and results in increased activity of RELA protein] (PMID 18500357)
- dimethoxycurcumin inhibits the reaction [the compound results in increased phosphorylation of and affects the localization of and results in increased activity of RELA protein] (PMID 18481332)
- Dinoprostone inhibits the reaction [copper protoporphyrin IX inhibits the reaction [the compound affects the localization of RELA protein]] (PMID 24003391)
- Dinoprostone promotes the reaction [the compound affects the localization of RELA protein] (PMID 24003391)
- Docosahexaenoic Acids inhibits the reaction [[the compound co-treated with Benzo(a)pyrene] results in increased activity of RELA protein] (PMID 27329536)
- Docosahexaenoic Acids inhibits the reaction [the compound results in increased activity of RELA protein] (PMID 27329536)
- Donepezil inhibits the reaction [the compound results in increased expression of RELA protein] (PMID 34874107)
- [Drugs, Chinese Herbal co-treated with niuhuang] inhibits the reaction [the compound affects the localization of RELA protein] (PMID 23256447)
- Drugs, Chinese Herbal inhibits the reaction [the compound affects the localization of RELA protein] (PMID 17996413)
- Drugs, Chinese Herbal inhibits the reaction [the compound results in increased expression of RELA protein] (PMID 34874107)
- Edaravone inhibits the reaction [the compound results in increased phosphorylation of RELA protein] (PMID 36343683)
- ent-1,3,6,11-tetrahydroxykaur-16-ene-15-one 3,11-diacetate inhibits the reaction [the compound affects the localization of and affects the activity of RELA protein] (PMID 17541474)
- epimuqubilin A inhibits the reaction [the compound results in increased localization of RELA protein] (PMID 22180763)
- erythraline inhibits the reaction [the compound results in increased localization of RELA protein] (PMID 23902980)
- [Ethanol co-treated with the compound] results in increased expression of RELA protein modified form (PMID 35526736)
- [Ethanol co-treated with the compound] results in increased phosphorylation of RELA protein (PMID 31711802)
- evodiamine inhibits the reaction [the compound results in increased phosphorylation of RELA protein] (PMID 34401976)
- Fast Green FCF inhibits the reaction [the compound results in increased phosphorylation of RELA protein] (PMID 31139084)
- ferulic acid inhibits the reaction [the compound results in increased phosphorylation of RELA protein] (PMID 33140555)
- flavokawain A inhibits the reaction [the compound affects the localization of RELA protein] (PMID 23727179)
- flavokawain A inhibits the reaction [the compound results in increased phosphorylation of RELA protein] (PMID 23727179)
- flavone inhibits the reaction [the compound affects the localization of and results in increased activity of RELA protein] (PMID 18274639)
- Fluorouracil inhibits the reaction [the compound affects the localization of RELA protein] (PMID 16724238)
- Fluoxetine inhibits the reaction [the compound affects the localization of RELA protein] (PMID 21575647)
- Fluoxetine inhibits the reaction [the compound results in increased phosphorylation of RELA protein] (PMID 21575647)
- Flurbiprofen inhibits the reaction [the compound affects the localization of RELA protein] (PMID 11099482)
- Folic Acid inhibits the reaction [the compound affects the localization of RELA protein] (PMID 21528358)
- formononetin inhibits the reaction [the compound results in increased expression of and results in increased localization of RELA protein] (PMID 39855309)
- formononetin inhibits the reaction [the compound results in increased expression of RELA mRNA] (PMID 39855309)
- fucoxanthin inhibits the reaction [the compound results in increased phosphorylation of RELA protein] (PMID 35616142)
- Genistein inhibits the reaction [the compound affects the localization of and results in increased activity of RELA protein] (PMID 18274639)
- gigantol inhibits the reaction [the compound results in increased activity of RELA protein] (PMID 16924582)
- Glucosamine analog inhibits the reaction [the compound results in increased expression of RELA protein] (PMID 18205790)
- Glucosamine analog inhibits the reaction [the compound results in increased localization of RELA protein] (PMID 18786831)
- Glucosamine inhibits the reaction [the compound results in increased expression of RELA mRNA] (PMID 20737476)
- Glucosamine inhibits the reaction [the compound results in increased localization of RELA protein] (PMID 20737476)
- glutamyl-(2-(((3,4-dihydro-2,5,7,8-tetramethyl-2-(4,8,12-trimethyltridecyl)-2H-1-benzopyran-6-yl)oxy)carbonyl)-3-((2-(1H-indol-3-yl)ethyl)amino)-3-oxopropyl)-cysteinyl-glycine sodium salt inhibits the reaction [the compound results in increased localization of and results in increased activity of RELA protein] (PMID 21276822)
- glyceryl-isoeugenol inhibits the reaction [the compound affects the localization of RELA protein] (PMID 21658309)
- Gold Sodium Thiomalate inhibits the reaction [the compound results in increased phosphorylation of RELA protein] (PMID 33109608)
- goniothalamin inhibits the reaction [the compound results in increased phosphorylation of RELA protein] (PMID 37477137)
- GW 506033X inhibits the reaction [the compound affects the localization of RELA protein] (PMID 27718290)
- hinokiflavone inhibits the reaction [the compound results in increased phosphorylation of RELA protein] (PMID 29673161)
- hinokiresinol inhibits the reaction [the compound results in increased localization of RELA protein] (PMID 30322157)
- homoeriodictyol inhibits the reaction [the compound results in increased phosphorylation of and results in increased localization of RELA protein] (PMID 31850465)
- honokiol analog inhibits the reaction [the compound results in increased localization of and results in increased activity of RELA protein] (PMID 19539808)
- hydroquinone inhibits the reaction [the compound affects the localization of RELA protein] (PMID 20054000)
- hydroxygenkwanin affects the reaction [the compound affects the phosphorylation of RELA protein] (PMID 38719169)
- icariin inhibits the reaction [the compound results in increased localization of RELA protein] (PMID 20686223)
- intybin inhibits the reaction [the compound affects the localization of RELA protein] (PMID 33377310)
- intybin inhibits the reaction [the compound results in increased expression of RELA protein] (PMID 33684389)
- isoeugenol inhibits the reaction [the compound affects the localization of RELA protein] (PMID 17698059)
- Isothiocyanates inhibits the reaction [the compound affects the localization of RELA mRNA] (PMID 19159619)
- (+)-JQ1 compound inhibits the reaction [the compound results in increased phosphorylation of and affects the localization of RELA protein] (PMID 25656449)
- jujuboside A affects the reaction [[Midazolam co-treated with the compound] affects the phosphorylation of and affects the expression of RELA protein] (PMID 37330271)
- juzentaihoto promotes the reaction [the compound results in increased phosphorylation of RELA protein] (PMID 15778123)
- [kaempferol-3-O-rutinoside co-treated with VEGFC protein] inhibits the reaction [the compound results in increased expression of and affects the localization of RELA protein] (PMID 33157413)
- kaempferol 7-O-glucoside inhibits the reaction [the compound affects the localization of RELA protein] (PMID 29470957)
- kaempferol inhibits the reaction [the compound affects the localization of and results in increased activity of RELA protein] (PMID 18274639)
- kaempferol inhibits the reaction [the compound affects the localization of RELA protein] (PMID 30769083)
- kaempferol inhibits the reaction [the compound results in increased phosphorylation of RELA protein] (PMID 36243145)
- kukoamine B inhibits the reaction [the compound affects the localization of and results in increased activity of RELA protein] (PMID 25667619)
- kukoamine B inhibits the reaction [the compound affects the localization of RELA protein] (PMID 21108626)
- Lentinan promotes the reaction [the compound results in increased localization of RELA protein] (PMID 22102286)
- [Levofloxacin co-treated with the compound] affects the localization of RELA protein (PMID 32035082)
- licochalcone B analog inhibits the reaction [the compound affects the localization of RELA protein] (PMID 25451593)
- linderalactone inhibits the reaction [the compound affects the localization of RELA protein] (PMID 37741124)
- the compound affects the localization of and affects the activity of RELA protein (PMID 17541474)
- the compound affects the localization of and results in increased activity of RELA protein (PMID 17438151, 18274639, 23236370)
- the compound affects the localization of and results in increased phosphorylation of and results in increased activity of RELA protein (PMID 23000519)
- the compound affects the localization of and results in increased phosphorylation of RELA protein (PMID 30738987)
- the compound analog inhibits the reaction [Tetradecanoylphorbol Acetate results in increased phosphorylation of RELA protein] (PMID 23899529)
- [the compound binds to and results in increased activity of TLR4 protein] which results in increased activity of RELA protein (PMID 21097750)
- [the compound co-treated with Benzo(a)pyrene] results in increased activity of RELA protein (PMID 27329536)
- [the compound co-treated with Eicosapentaenoic Acid] results in increased phosphorylation of RELA protein (PMID 22169119)
- [the compound co-treated with Galactosamine] affects the localization of RELA protein (PMID 20850421)
- [the compound co-treated with indirubin-3'-monoxime] results in increased activity of RELA protein (PMID 21948866)
- [the compound co-treated with indole-3-carbinol] results in decreased activity of RELA protein (PMID 21948866)
- the compound promotes the reaction [RELA protein binds to TNF promoter] (PMID 21138578)
- the compound results in increased activity of and results in increased localization of RELA protein (PMID 10188978, 10814840, 17891158)
- the compound results in increased expression of and affects the localization of RELA protein (PMID 28600744, 31299241, 31790703)
- the compound results in increased expression of and results in increased localization of RELA protein (PMID 39855309)
- the compound results in increased expression of and results in increased phosphorylation of RELA protein (PMID 35279615)
- the compound results in increased localization of and results in increased activity of RELA protein (PMID 17570326, 19539808, 21266552)
- the compound results in increased phosphorylation of and affects the localization of and results in increased activity of RELA protein (PMID 18481332, 18500357)
- the compound results in increased phosphorylation of and affects the localization of RELA protein (PMID 21548916, 25656449, 26571085)
- the compound results in increased phosphorylation of and results in increased activity of RELA protein (PMID 30145653)
- the compound results in increased phosphorylation of and results in increased localization of RELA protein (PMID 31850465)
- [the compound results in increased phosphorylation of RELA protein] which results in increased acetylation of RELA protein (PMID 22155221)
- lipoxin A4 inhibits the reaction [the compound results in increased localization of RELA protein] (PMID 21831303)
- Lithium inhibits the reaction [the compound results in increased activity of and results in increased localization of RELA protein] (PMID 19159680)
- loganin inhibits the reaction [the compound results in increased expression of and results in increased phosphorylation of RELA protein] (PMID 35279615)
- Luteolin inhibits the reaction [the compound results in increased phosphorylation of RELA protein] (PMID 37390879)
- macrosphelide B inhibits the reaction [the compound affects the localization of RELA protein] (PMID 37777167)
- matairesinol inhibits the reaction [the compound results in increased activity of and results in increased localization of RELA protein] (PMID 28512713)
- Melatonin inhibits the reaction [the compound results in increased localization of RELA protein] (PMID 22225513)
- Melitten inhibits the reaction [the compound results in increased localization of and results in increased activity of RELA protein] (PMID 17570326)
- Melitten inhibits the reaction [the compound results in increased localization of RELA protein] (PMID 18507870)
- [Midazolam co-treated with the compound] affects the expression of and affects the phosphorylation of RELA protein (PMID 37330271)
- MK615 extract inhibits the reaction [the compound affects the localization of RELA protein] (PMID 1970628)
- MK615 extract inhibits the reaction [the compound results in increased phosphorylation of RELA protein] (PMID 1970628)
- monotropein inhibits the reaction [the compound affects the localization of RELA protein] (PMID 23261679)
- morroniside inhibits the reaction [the compound results in increased expression of and results in increased phosphorylation of RELA protein] (PMID 35279615)
- narciclasine inhibits the reaction [the compound affects the localization of and results in increased phosphorylation of RELA protein] (PMID 30738987)
- naringenin inhibits the reaction [the compound affects the localization of and results in increased activity of RELA protein] (PMID 18274639)
- notoginsenoside R1 inhibits the reaction [the compound results in increased expression of RELA protein modified form] (PMID 23170834)
- nuciferine inhibits the reaction [the compound results in increased phosphorylation of and results in increased activity of RELA protein] (PMID 30145653)
- nuciferine inhibits the reaction [the compound results in increased phosphorylation of RELA protein] (PMID 29311940)
- Oligopeptides inhibits the reaction [the compound results in increased localization of RELA protein] (PMID 22154906)
- orazipone analog inhibits the reaction [the compound results in increased activity of RELA protein] (PMID 18039960)
- orazipone inhibits the reaction [the compound results in increased activity of RELA protein] (PMID 18039960)
- panaxytriol inhibits the reaction [the compound results in increased localization of RELA protein] (PMID 33602508)
- patchouli alcohol inhibits the reaction [the compound affects the localization of RELA protein] (PMID 23348408)
- pelargonidin inhibits the reaction [the compound affects the localization of and results in increased activity of RELA protein] (PMID 18274639)
- Plant Extracts affects the reaction [the compound affects the localization of RELA protein] (PMID 22082064)
- Plant Extracts inhibits the reaction [the compound affects the localization of RELA protein] (PMID 21375325, 21465277, 23246826)
- Plant Extracts inhibits the reaction [the compound results in increased localization of RELA protein] (PMID 21989142)
- Plant Oils inhibits the reaction [the compound results in increased phosphorylation of RELA protein] (PMID 28906110)
- Polysaccharides inhibits the reaction [the compound results in increased expression of RELA mRNA] (PMID 21875662)
- procyanidin B3 inhibits the reaction [[the compound co-treated with Eicosapentaenoic Acid] results in increased phosphorylation of RELA protein] (PMID 22169119)
- Propanil inhibits the reaction [the compound affects the localization of RELA protein] (PMID 11312646)
- protosappanin A inhibits the reaction [the compound affects the localization of and results in increased phosphorylation of and results in increased activity of RELA protein] (PMID 23000519)
- pyrazolanthrone inhibits the reaction [Bee Venoms inhibits the reaction [the compound results in increased localization of RELA protein]] (PMID 18507870)
- pyrazolanthrone inhibits the reaction [Melitten inhibits the reaction [the compound results in increased localization of RELA protein]] (PMID 18507870)
- pyrrolidine dithiocarbamic acid inhibits the reaction [the compound results in increased activity of RELA protein] (PMID 18039960)
- quercetin 3-O-beta-(2''-galloyl)-rhamnopyranoside inhibits the reaction [the compound affects the localization of RELA protein] (PMID 15896337)
- Quercetin analog inhibits the reaction [the compound affects the localization of RELA protein] (PMID 20417174)
- Quercetin inhibits the reaction [the compound affects the localization of and results in increased activity of RELA protein] (PMID 18274639)
- Quercetin inhibits the reaction [the compound affects the localization of RELA protein] (PMID 20417174, 20579867)
- Quercetin inhibits the reaction [the compound results in increased activity of RELA protein] (PMID 16171798, 23735482)
- Raloxifene Hydrochloride inhibits the reaction [the compound results in increased expression of RELA protein] (PMID 31470850)
- RELA protein affects the reaction [the compound results in increased expression of TNF protein] (PMID 33109608)
- Resveratrol inhibits the reaction [the compound results in increased activity of and results in increased localization of RELA protein] (PMID 10188978)
- Resveratrol inhibits the reaction [the compound results in increased activity of RELA protein] (PMID 22344225)
- Resveratrol inhibits the reaction [the compound results in increased expression of RELA mRNA] (PMID 22363816)
- Resveratrol inhibits the reaction [the compound results in increased expression of RELA protein] (PMID 22363816)
- Resveratrol inhibits the reaction [the compound results in increased localization of and results in increased activity of RELA protein] (PMID 21284090)
- Resveratrol inhibits the reaction [the compound results in increased localization of RELA protein] (PMID 19279313)
- Resveratrol inhibits the reaction [the compound results in increased phosphorylation of RELA protein] (PMID 22118570)
- S-Adenosylmethionine inhibits the reaction [the compound results in increased activity of RELA protein] (PMID 21266552)
- salvin inhibits the reaction [the compound affects the localization of RELA protein] (PMID 21375325)
- scolymoside inhibits the reaction [the compound affects the localization of RELA protein] (PMID 31350693)
- scutellarein tetramethyl ether inhibits the reaction [the compound results in increased localization of and results in increased activity of RELA protein] (PMID 23535395)
- Selenium inhibits the reaction [the compound affects the localization of RELA protein] (PMID 14734799)
- selenomethylselenocysteine inhibits the reaction [the compound results in increased localization of RELA protein] (PMID 21213327)
- SFRP5 protein affects the reaction [Raloxifene Hydrochloride inhibits the reaction [the compound results in increased expression of RELA protein]] (PMID 31470850)
- shogaol inhibits the reaction [the compound affects the localization of RELA protein] (PMID 18683823)
- shogaol inhibits the reaction [the compound results in increased phosphorylation of RELA protein] (PMID 18683823)
- Silymarin inhibits the reaction [[the compound co-treated with Galactosamine] affects the localization of RELA protein] (PMID 20850421)
- Simvastatin inhibits the reaction [the compound affects the localization of RELA protein modified form] (PMID 21925249)
- sinapinic acid inhibits the reaction [the compound affects the localization of RELA protein] (PMID 18841975)
- Sirolimus inhibits the reaction [the compound affects the localization of RELA protein] (PMID 18789402)
- [sodium arsenite results in increased abundance of Arsenic] inhibits the reaction [the compound results in increased expression of RELA protein] (PMID 33049506)
- sophoricoside inhibits the reaction [the compound results in increased phosphorylation of RELA protein] (PMID 37741537)
- soyasaponin Ab inhibits the reaction [the compound affects the localization of RELA protein] (PMID 22060784)
- soyasaponin I inhibits the reaction [the compound affects the localization of RELA protein] (PMID 20923188)
- Sterols inhibits the reaction [the compound results in increased phosphorylation of RELA protein] (PMID 33631283)
- terameprocol inhibits the reaction [the compound promotes the reaction [RELA protein binds to TNF promoter]] (PMID 21138578)
- tert-butylcatechol inhibits the reaction [the compound affects the localization of RELA protein] (PMID 18499097)
- Tetrachlorodibenzodioxin inhibits the reaction [[the compound binds to and results in increased activity of TLR4 protein] which results in increased activity of RELA protein] (PMID 21097750)
- Tetrachlorodibenzodioxin inhibits the reaction [the compound results in increased expression of RELA protein] (PMID 20350561)
- Thalidomide analog inhibits the reaction [the compound results in increased expression of RELA protein] (PMID 26051520)
- Thalidomide inhibits the reaction [the compound results in increased expression of RELA protein] (PMID 26051520)
- timosaponin B-II inhibits the reaction [the compound results in increased phosphorylation of RELA protein] (PMID 26540118)
- TLR4 mutant form inhibits the reaction [the compound affects the localization of RELA protein] (PMID 22687552)
- TLR4 protein promotes the reaction [the compound results in increased localization of and results in increased activity of RELA protein] (PMID 22344225)
- trans-sodium crocetinate inhibits the reaction [the compound results in increased activity of RELA protein] (PMID 21925167)
- trilobatin inhibits the reaction [the compound results in increased phosphorylation of RELA protein] (PMID 25053100)
- trovafloxacin affects the reaction [the compound affects the localization of RELA protein] (PMID 32035082)
- U 0126 inhibits the reaction [the compound results in increased activity of RELA protein] (PMID 15375559)
- VEGFC protein inhibits the reaction [the compound results in increased expression of and affects the localization of RELA protein] (PMID 33157413)
- zinc protoporphyrin inhibits the reaction [2-(3-benzoyl)-4-hydroxy-1,1-dioxo-2H-1,2-benzothiazine-2-yl-1-phenylethanone inhibits the reaction [the compound results in increased phosphorylation of RELA protein]] (PMID 27523796)
- zinc protoporphyrin inhibits the reaction [Simvastatin inhibits the reaction [the compound affects the localization of RELA protein modified form]] (PMID 21925249)
- the compound results in increased activity of and results in increased localization of RELB protein (PMID 19159680)
- phenethyl isothiocyanate inhibits the reaction [the compound results in increased expression of RELB mRNA] (PMID 20423518)
- cypermethrin promotes the reaction [the compound results in increased expression of RETNLA mRNA] (PMID 29471534)
- 4-hydroxyisoleucine inhibits the reaction [the compound results in increased expression of RHBDF2 mRNA] (PMID 33298044)
- 4-hydroxyisoleucine inhibits the reaction [the compound results in increased expression of RHBDF2 protein] (PMID 33298044)
- (+)-JQ1 compound inhibits the reaction [the compound results in increased expression of RHBDF2 mRNA] (PMID 25890327)
- RHBDF2 affects the reaction [4-hydroxyisoleucine inhibits the reaction [the compound results in increased secretion of TNF protein]] (PMID 33298044)
- Dexamethasone inhibits the reaction [the compound results in increased activity of RHOA protein] (PMID 35616142)
- fucoxanthin inhibits the reaction [the compound results in increased activity of RHOA protein] (PMID 35616142)
- methyldithiocarbamate inhibits the reaction [the compound results in increased expression of RIGI mRNA] (PMID 24056979)
- [Acetylcysteine results in decreased abundance of Reactive Oxygen Species] inhibits the reaction [the compound promotes the reaction [Polystyrenes results in increased expression of RIPK1 mRNA]] (PMID 35833596)
- [Acetylcysteine results in decreased abundance of Reactive Oxygen Species] inhibits the reaction [the compound promotes the reaction [Polystyrenes results in increased expression of RIPK1 protein]] (PMID 35833596)
- [Acetylcysteine results in decreased abundance of Reactive Oxygen Species] inhibits the reaction [Polystyrenes promotes the reaction [the compound results in increased expression of RIPK1 mRNA]] (PMID 35833596)
- [Acetylcysteine results in decreased abundance of Reactive Oxygen Species] inhibits the reaction [Polystyrenes promotes the reaction [the compound results in increased expression of RIPK1 protein]] (PMID 35833596)
- dihydrotanshinone I inhibits the reaction [[the compound co-treated with benzyloxycarbonyl-valyl-alanyl-aspartic acid] results in increased expression of RIPK1 protein modified form] (PMID 29496522)
- [the compound co-treated with benzyloxycarbonyl-valyl-alanyl-aspartic acid] results in increased expression of RIPK1 protein modified form (PMID 29496522)
- the compound promotes the reaction [Polystyrenes results in increased expression of RIPK1 mRNA] (PMID 35833596)
- the compound promotes the reaction [Polystyrenes results in increased expression of RIPK1 protein] (PMID 35833596)
- necrostatin-1 inhibits the reaction [[triptolide co-treated with the compound] results in increased expression of RIPK1 protein] (PMID 30633930)
- Polystyrenes promotes the reaction [the compound results in increased expression of RIPK1 mRNA] (PMID 35833596)
- Polystyrenes promotes the reaction [the compound results in increased expression of RIPK1 protein] (PMID 35833596)
- [triptolide co-treated with the compound] results in increased expression of RIPK1 protein (PMID 30633930)
- methyldithiocarbamate inhibits the reaction [the compound results in increased expression of RIPK2 mRNA] (PMID 24056979)
- phenethyl isothiocyanate inhibits the reaction [the compound results in increased expression of RIPK2 mRNA] (PMID 20423518)
- [Acetylcysteine results in decreased abundance of Reactive Oxygen Species] inhibits the reaction [the compound promotes the reaction [Polystyrenes results in increased expression of RIPK3 mRNA]] (PMID 35833596)
- [Acetylcysteine results in decreased abundance of Reactive Oxygen Species] inhibits the reaction [the compound promotes the reaction [Polystyrenes results in increased expression of RIPK3 protein]] (PMID 35833596)
- [Acetylcysteine results in decreased abundance of Reactive Oxygen Species] inhibits the reaction [Polystyrenes promotes the reaction [the compound results in increased expression of RIPK3 mRNA]] (PMID 35833596)
- [Acetylcysteine results in decreased abundance of Reactive Oxygen Species] inhibits the reaction [Polystyrenes promotes the reaction [the compound results in increased expression of RIPK3 protein]] (PMID 35833596)
- dihydrotanshinone I inhibits the reaction [[the compound co-treated with benzyloxycarbonyl-valyl-alanyl-aspartic acid] results in increased expression of RIPK3 protein modified form] (PMID 29496522)
- [the compound co-treated with benzyloxycarbonyl-valyl-alanyl-aspartic acid] results in increased expression of RIPK3 protein modified form (PMID 29496522)
- the compound promotes the reaction [Polystyrenes results in increased expression of RIPK3 mRNA] (PMID 35833596)

Compound: Lipopolysaccharides (MeSH D008070)
